# (Gal)3 (GlcNAc)6 (Kdn)3 (LFuc)1 (Man)3 (Asn)1
KEGG glycan G11867

Properties:
  Mass: 3088.8 (Asn)
  Composition: (Gal)3 (GlcNAc)6 (Kdn)3 (LFuc)1 (Man)3 (Asn)1

Cross-references:
  CCSD
  GlyTouCan: G13250OD
  JCGGDB: JCGG-STR023904
